SB 215505
organism not stated, Comparative Toxicogenomics Database, MeSH C118948

Interactions in context:
- SB 215505 binds to and results in decreased activity of HTR2B protein (PMID 10188965)
